MNXR198476: GTP cyclohydrolase II

Reaction: GTP (MNXM1103553) + 3 H2O (WATER) = 2,5-diamino-6-hydroxy-4-(5-phosphoribosylamino)-pyrimidine (MNXM1103734) + diphosphate (MNXM11) + 2 H(+) (MNXM1) + formate (MNXM39)
Mass and charge balanced.
Compounds:
- GTP (MNXM1103553; chebi:37565), C10H12N5O14P3, charge -4, SMILES NC1=NC2=C(N=CN2[C@@H]2O[C@H](COP(=O)([O-])OP(=O)([O-])OP(=O)([O-])[O-])[C@@H](O)[C@H]2O)C(=O)N1
- H2O (WATER; mnx:WATER), H2O, charge 0, SMILES [H]O[H]
- 2,5-diamino-6-hydroxy-4-(5-phosphoribosylamino)-pyrimidine (MNXM1103734; chebi:58614), C9H14N5O8P, charge -2, SMILES NC1=NC(O)=C(N)C(N[C@@H]2O[C@H](COP(=O)([O-])[O-])[C@@H](O)[C@H]2O)=N1
- diphosphate (MNXM11; chebi:33019), HO7P2, charge -3, SMILES [H]OP(=O)([O-])OP(=O)([O-])[O-]
- H(+) (MNXM1; mnx:PROTON), H, charge 1, SMILES [H+]
- formate (MNXM39; chebi:15740), CHO2, charge -1, SMILES [H]C(=O)[O-]
EC numbers: 3.5.4.25 (GTP cyclohydrolase II)

The same reaction in each source database:
- BiGG GTPCII (GTP cyclohydrolase II): Formate + 2 H+ + Diphosphate + 2 5 Diamino 6 hydroxy 4  5  phosphoribosylamino  pyrimidine C9H14N5O8P = GTP C10H12N5O14P3 + 3 H2O H2O
- BiGG GTPCII2 (GTP cyclohydrolase II (25drapp)): 2,5-Diamino-6-(ribosylamino)-4-(3H)-pyrimidinone 5'-phosphate + Formate + 2 H+ + Diphosphate = GTP C10H12N5O14P3 + 3 H2O H2O
- BiGG GTPCII_1 (GTP cyclohydrolase II): Formate + H+ + Diphosphate + 2 5 Diamino 6 hydroxy 4  5  phosphoribosylamino  pyrimidine C9H14N5O8P = GTP C10H12N5O14P3 + 3 H2O H2O
- BiGG GTPCII_h (GTP cyclohydrolase II): Formate + 2 H+ + Diphosphate + 2,5-Diamino-6-(ribosylamino)-4-(3H)-pyrimidinone 5'-phosphate = GTP C10H12N5O14P3 + 3 H2O H2O
- BiGG GTPDH (GTP 7,8-8,9-dihydrolase (diphosphate-forming)): 2 5 Diamino 6 hydroxy 4  5  phosphoribosylamino  pyrimidine C9H14N5O8P + Formate + 2 H+ + Diphosphate = GTP C10H12N5O14P3 + 3 H2O H2O
- SABIO-RK 880: 3 H2O + GTP = Diphosphate + Formate + 2,5-Diamino-6-hydroxy-4-(5'-phosphoribosylamino)-pyrimidine
- ModelSEED rxn00300 (GTP 7,8-8,9-dihydrolase (diphosphate-forming); GTP cyclohydrolase II; GTP cyclohydrolase II (25drapp); GTP cyclohydrolase-2; GTP-8-formylhydrolase; GTPCII; GTPcyclohydrolaseII; R00425; guanosine triphosphate cyclohydrolase II): 3 H2O + GTP = PPi + Formate + 3 H+ + 2,5-Diamino-6-(5'-phosphoribosylamino)-4-pyrimidineone
- ModelSEED rxn32287 (GTP-CYCLOHYDRO-II-RXN.d; GTP 7,8-8,9-dihydrolase (diphosphate-forming); GTP cyclohydrolase II; GTP cyclohydrolase II (25drapp); GTP cyclohydrolase-2; GTP-8-formylhydrolase; GTPCII; GTPcyclohydrolaseII; guanosine triphosphate cyclohydrolase II): 3 H2O + GTP = PPi + Formate + 3 H+ + 2,5-Diamino-6-(5'-phosphoribosylamino)-4-pyrimidineone
